A biosynthetic gene cluster
Organism: Burkholderia sp. DSM 9242 (NCBI taxon 111590)
Biosynthetic class: other
Locus: AF153086.1
Annotation: completeness unknown, quality questionable.

Genes, in cluster order
AAF23364.1 (625 aa, + strand): PhaC. predicted role: biosynthetic, additional; domains PF00561
AAF23365.1 (393 aa, + strand): PhaA. predicted role: biosynthetic, additional; domains ketoacyl-synt
AAF23366.1 (246 aa, + strand): PhaB. predicted role: biosynthetic, additional; domain order PKS_KR
AAF23367.1 (188 aa, + strand): unknown

References: PMID 10803903

This cluster makes polyhydroxyalkanoate (MIBiG BGC0000866).

Compounds
polyhydroxyalkanoate: bioactivity: carbon storage